Source: MetaCyc pathway diagram

Processes:
1. isoliquiritigenin => (2S)-liquiritigenin
   catalysed by: chalcone isomerase (inhibited by (2S)-naringenin, kievitone, kaempferol, quercetin, 2',4'-dimethoxy 4-hydroxy chalcone, coumestrol); CHI-3; CHI-1; chalcone isomerase; chalcone isomerase (CHI-2); chalcone isomerase (inhibited by p-hydroxymercuribenzoate)
2. H+ + NADPH + O2 + (2S)-liquiritigenin => NADP+ + 2,4',7-trihydroxyisoflavanone + H2O
   catalysed by: isoflavone synthase
3. 2,4',7-trihydroxyisoflavanone => daidzein + H2O
   catalysed by: 2-hydroxyisoflavanone dehydratase (inhibited by (R,R)-2,3-butanediol, p-chloromercuriphenylsulfonate); 2-hydroxyisoflavanone dehydratase
4. SAM + daidzein => isoformononetin + H+ + SAH
   catalysed by: isoflavone-7-O-methyltransferase (inhibited by SAH); daidzein-7-O-methyltransferase
5. isoliquiritigenin + SAM => H+ + SAH + 2'-O-methylisoliquiritigenin
   catalysed by: isoliquiritigenin-2'-O-methyltransferase (inhibited by 2'-O-methylisoliquiritigenin, SAH)

The pathway described above is: isoflavonoid biosynthesis I

Identifier: PWY-2002
